Organism: Homo sapiens

Ligands in cell-cell communication lists:
1. F12 (Coagulation factor XII): listed by NicheNet v2
2. SERPINC1 (Antithrombin-III): listed by NicheNet v2

Receptor: F11
Protein name: Coagulation factor XI